YPR146C (SGD:S000006350)
Organism: Saccharomyces cerevisiae S288C
Type: Gene Ontology causal activity model

Annotated activities:
- YPR146C has no recorded molecular function [no data found: GO_REF:0000015]
- YPR146C has no recorded biological process [no data found: GO_REF:0000015]
Other statements:
- YPR146C (located in mitochondrion) [direct assay: PMID 19793921]